2-ethyl-4,6-dihydroxy-3,5-dimethylbenzaldehyde biosynthetic gene cluster (FunBGCs FBGC00217)

Organism: Aspergillus nidulans FGSC A4
Core enzymes: NR-PKS

Genes, in cluster order
- pkdA (ANIA_00523; CBF89312.1): polyketide synthase PkdA

References: PMID 22510154, doi:10.1021/ja3016395